An enzyme

[Reaction]
  L-aspartate + H2O + NAD(P)+ = oxaloacetate + NH3 + NAD(P)H + H+ (overall reaction)
  (1a) L-aspartate + NAD(P)+ = 2-iminosuccinate + NAD(P)H + H+
  (1b) 2-iminosuccinate + H2O = oxaloacetate + NH3 (spontaneous)

[Reactions in KEGG]
  L-Aspartate + H2O + NAD+ <=> Oxaloacetate + Ammonia + NADH + H+ (R07164)
  L-Aspartate + H2O + NADP+ <=> Oxaloacetate + Ammonia + NADPH + H+ (R07165)
  L-Aspartate + NADP+ <=> Iminoaspartate + NADPH + H+ (R07407)
  L-Aspartate + NAD+ <=> Iminoaspartate + NADH + H+ (R07410)
  Iminoaspartate + H2O <=> Oxaloacetate + Ammonia (R13023)

[Substrates]
  L-aspartate; H2O; NAD+; NADP+; 2-iminosuccinate

[Products]
  oxaloacetate; NH3; NADH; NADPH; H+; 2-iminosuccinate

[Pathways]
  Nicotinate and nicotinamide metabolism (map00760)
  Metabolic pathways (map01100)

Name of this enzyme: aspartate dehydrogenase
EC 1.4.1.21
Class: Oxidoreductases > Acting on the CH-NH2 group of donors > With NAD+ or NADP+ as acceptor
Systematic name: L-aspartate:NAD(P)+ oxidoreductase (2-iminosuccinate-forming)
Also called: AspDH; NAD-dependent aspartate dehydrogenase; NADH2-dependent aspartate dehydrogenase; NADP+-dependent aspartate dehydrogenase; nadX (gene name); L-aspartate:NAD(P)+ oxidoreductase (deaminating)

[Comment]
  The enzyme is strictly specific for L-aspartate as substrate. It produces the unstable compound 2-iminosuccinate, which, in the presence of water, hydrolyses spontaneously to form oxaloacetate. The enzyme from some archaea and thermophilic bacteria is likely to transfer 2-iminosuccinate directly to EC 2.5.1.72, quinolinate synthase, preventing its hydrolysis and enabling the de novo biosynthesis of NAD+.

[Orthologs]
  aspartate dehydrogenase (nadX, ASPDH, K06989): human ASPDH

[History]
  EC 1.4.1.21 created 2005, modified 2022

[References]
  Kretovich WL et al. The synthesis of aspartic acid in Rhizobium lupini bacteroids. Plant Soil 61:145-156 (1981)
  Okamura T et al. Aspartate dehydrogenase in vitamin B12-producing Klebsiella pneumoniae IFO 13541. J Nutr Sci Vitaminol (Tokyo) 44:483-90 (1998) PMID:9819709
  Yang Z et al. Aspartate dehydrogenase, a novel enzyme identified from structural and functional studies of TM1643. J Biol Chem 278:8804-8 (2003) PMID:12496312
  Yoneda K et al. The first archaeal L-aspartate dehydrogenase from the hyperthermophile Archaeoglobus fulgidus: gene cloning and enzymological characterization. Biochim Biophys Acta 1764:1087-93 (2006) PMID:16731057
  Yoneda K et al. Crystal structure of archaeal highly thermostable L-aspartate dehydrogenase/NAD/citrate ternary complex. FEBS J 274:4315-25 (2007) PMID:17651440
  Li Y et al. A novel L-aspartate dehydrogenase from the mesophilic bacterium Pseudomonas aeruginosa PAO1: molecular characterization and application for L-aspartate production. Appl Microbiol Biotechnol 90:1953-62 (2011) PMID:21468714
  Li Y et al. A non-NadB type L-aspartate dehydrogenase from Ralstonia eutropha strain JMP134: molecular characterization and physiological functions. Biosci Biotechnol Biochem 75:1524-32 (2011) PMID:21821928
  Li Y et al. L-aspartate dehydrogenase: features and applications. Appl Microbiol Biotechnol 93:503-16 (2012) PMID:22120624
